Possible Homo sapiens genes, matched automatically to the figure's text: PPARA, PPARD, PPARG, CRABP1, CRABP2, FABP1, FABP12, FABP2, FABP3, FABP4, FABP5, FABP6, FABP7, FABP9, PMP2, RBP1, RBP2, RBP5, RBP7, HMGCS2, ME1, PCDHB16, CPT1A, CPT2, CHPT1

Caption: Summary of the G. lemaneiformis hydrocolloids function in O. niloticus intestine PPAR Signaling pathway which related to lipid metabolism and adipocyte differentiation
Paper: Characteristics of Gracilariopsis lemaneiformis hydrocolloids and their effects on intestine PPAR signaling and liver lipid metabolism in Oreochromis niloticus: A multiomics analysis. Jia-Wei Shen, et al. Heliyon. 2024 Dec 15;10(23). PMC11635660, F3
Pathway figure: Summary of the hydrocolloids function in intestine PPAR Signaling pathway
